LGMN (legumain)
Homo sapiens, CollecTRI2

Regulator class: other regulator or complex
Content: signed links from curated resources and from text mining of abstracts (ExTRI2); counts in brackets are statements of an increase or a decrease

Repressed targets (1):
- CCNE1 (cyclin E1): GOA
